A glycan

[Properties]
* Composition: (Gal)1 (GalNAc)1 (Qui3NAc)1 (Ribf)1 (*)2

[Classification]
* O-antigens > Escherichia

The glycan described above: Escherichia coli O5ab O-antigen
KEGG glycan G12932
Also called: (Gal)1 (GalNAc)1 (Qui3NAc)1 (Ribf)1 (*)2

[Comment]
* Qui3NAc:3-acetamido-3,6-dideoxyglucose

[Cross-references]
* GlyTouCan: G39507BK
* JCGGDB: JCGG-STR018992

[References]
* MacLean LL and Perry MB. Structural characterization of the serotype O:5 O-polysaccharide antigen of the lipopolysaccharide of Escherichia coli O:5. Biochem Cell Biol 75:199-205 (1997) PMID:9404639
* Urbina F et al. Structural elucidation of the O-antigenic polysaccharide from the enteroaggregative Escherichia coli strain 180/C3 and its immunochemical relationship with E. coli O5 and O65. Carbohydr Res 340:645-50 (2005) PMID:15721335
